Serine hydroxymethyltransferase (UniProt Q53ET4, HMDBP08984)

Organism: Homo sapiens
Type: enzyme
General function: Involved in catalytic activity
Specific function: Interconversion of serine and glycine
Domains: SHMT (PF00464)

Associated metabolites
Pyridoxal 5'-phosphate; Glycine (PMID 17139284, 17016423, 17905752, 17664250, 17567465)

Gene Ontology
Function: catalytic activity; glycine hydroxymethyltransferase activity; methyltransferase activity; transferase activity, transferring one-carbon groups; pyridoxal phosphate binding; cofactor binding; binding; transferase activity
Process: l-serine metabolic process; metabolic process; glycine metabolic process; serine family amino acid metabolic process; cellular metabolic process; cellular amino acid metabolic process; cellular amino acid and derivative metabolic process

References
PMID 8125298, PMID 9373149